Unc5a (MGI:MGI:894682)
GO-CAM causal activity model. Organism: Mus musculus.

Annotated activities:
- Unc5a acts causally upstream of or within anterior/posterior axon guidance (occurs in telencephalon) [mutant phenotype: PMID 18479186]
- Unc5a acts causally upstream of or within anterior/posterior axon guidance (occurs in dorsal thalamus) [mutant phenotype: PMID 18479186]